Kinetic measurements of one enzymatic reaction
Aeropyrum pernix: 6-phosphofructokinase (EC 2.7.1.11), APE_0012 (Q9YG89). Source: Sequence, expression, and characterization of the first archaeal ATP-dependent 6-phosphofructokinase, a non-allosteric enzyme related to the phosphofructokinase-B sugar kinase family, from the hyperthermophilic crenarchaeote Aeropyrum pernix (PMID 11797046).
  forward direction; rate law Michaelis-Menten; recombinant; pH 6.7, 85 °C; concentration(Ribose) 0.0002 ± 0.005 M, concentration(ATP) 0.002 M, Km(Ribose) 0.005 M, Vmax 2.333e-05 katal g^-1

Reaction: ATP + Ribose <-> ADP + Ribose 1-phosphate (SABIO-RK)
MetaNetX Reaction: MNXR130955